Organism: Shewanella amazonensis (strain ATCC BAA-1098 / SB2B)

Sub-pathway: D-glyceraldehyde 3-phosphate and glycerone phosphate from D-glucose
Step 2 of 4: Glucose-6-phosphate isomerase, gene pgi (Sama_0912), UniProt A1S413, EC 5.3.1.9
  alpha-D-glucose 6-phosphate = beta-D-fructose 6-phosphate [RHEA:11816]
  Location: Cytoplasm
  Function: Catalyzes the reversible isomerization of glucose-6-phosphate to fructose-6-phosphate.
  Evidence for the pathway: by sequence model

Sub-pathway: D-glyceraldehyde 3-phosphate from glycerone phosphate
Step 1 of 1: Triosephosphate isomerase, gene tpiA (Sama_0957), UniProt A1S458, EC 5.3.1.1
  D-glyceraldehyde 3-phosphate = dihydroxyacetone phosphate [RHEA:18585]
  Location: Cytoplasm
  Evidence for the pathway: by sequence model

Sub-pathway: pyruvate from D-glyceraldehyde 3-phosphate
Step 3 of 5: 2,3-bisphosphoglycerate-independent phosphoglycerate mutase, gene gpmI (Sama_0060), UniProt A1S1L6, EC 5.4.2.12
  (2R)-2-phosphoglycerate = (2R)-3-phosphoglycerate [RHEA:15901]
  Cofactors: Mn(2+)
  Function: Catalyzes the interconversion of 2-phosphoglycerate and 3-phosphoglycerate.
  Evidence for the pathway: by sequence model
Step 4 of 5: Enolase, gene eno (Sama_1036), UniProt A1S4D7, EC 4.2.1.11
  (2R)-2-phosphoglycerate = phosphoenolpyruvate + H2O [RHEA:10164]
  Cofactors: Mg(2+)
  Location: Cytoplasm. Secreted. Cell surface
  Function: Catalyzes the reversible conversion of 2-phosphoglycerate (2-PG) into phosphoenolpyruvate (PEP). It is essential for the degradation of carbohydrates via glycolysis.
  Evidence for the pathway: by sequence model

Pathway: glycolysis (carbohydrate degradation) in Shewanella amazonensis (strain ATCC BAA-1098 / SB2B).
